1,6-anhydro-N-acetylmuramate degradation in Bacillus cereus (strain ATCC 14579 / DSM 31 / CCUG 7414 / JCM 2152 / NBRC 15305 / NCIMB 9373 / NCTC 2599 / NRRL B-3711)

Class: Amino-sugar metabolism

Member: Anhydro-N-acetylmuramic acid kinase, gene anmK (BC_2396), UniProt Q81DH0, EC 2.7.1.170
  1,6-anhydro-N-acetyl-beta-muramate + ATP + H2O = N-acetyl-D-muramate 6-phosphate + ADP + H(+) [RHEA:24952]
  Function: Catalyzes the specific phosphorylation of 1,6-anhydro-N-acetylmuramic acid (anhMurNAc) with the simultaneous cleavage of the 1,6-anhydro ring, generating MurNAc-6-P. Is required for the utilization of anhMurNAc either imported from the medium or derived from its own cell wall murein, and thus plays a role in cell wall recycling.
  Evidence for the pathway: by sequence model
